Caption: The germinal piRNA pathway within and downstream of the Pilp. (A) Schematic structure of a germarium with an egg chamber. The germline stem cells (pink) give rise to the cystoblast (black) which divides four times (light grey) to form a cyst of sixteen cells (dark grey), one of which differentiates into the oocyte (red). The germinal cells are surrounded by somatic follicular cells (green). (B) In the Pilp, Piwi is downregulated leading to an increase of TE transcription (blue box). TE transcripts may have two fates: they are translated and engage the TE in a new replication cycle; they are processed in piRNAs and boost the ping-pong cycle through their complementarity to transcripts produced from piRNAs cluster (red box). (C) In germ cells downstream of the Pilp, Piwi is present and mediates TE repression through Transcriptional Gene Silencing (TGS). TE transcription is then reduced and only a few secondary piRNAs are produced from the ping-pong cycle.
Paper: Distinct features of the piRNA pathway in somatic and germ cells: from piRNA cluster transcription to piRNA processing and amplification. Emmanuelle Théron, et al. Mob DNA. 2014;5:28. PMC4269861, F4
Pathway figure: The germinal piRNA pathway within and downstream of the Pilp
